Stress-activated signalling pathways: pheromone stress test 1 (PW012843)

Organism: Saccharomyces cerevisiae
Category: Signaling

Proteins
Pheromone alpha factor receptor (STE2, D6VTK4); Cyclin-dependent kinase 1 (CDC28, P00546); Pheromone a factor receptor (STE3, P06783); Serine/threonine-protein kinase STE7 (STE7, P06784); Cell division control protein 24 CDC24 (CDC24, P11433); Nuclear fusion protein FUS1 (FUS1, P11710); Pheromone receptor transcription factor MCM1 (MCM1, P11746); Protein SST2 (SST2, P11972); Barrierpepsin (BAR1, P12630); Protein STE12 (STE12, P13574); Mitogen-activated protein kinase FUS3 (FUS3, P16892); Guanine nucleotide-binding protein subunit beta (STE4, P18851); Guanine nucleotide-binding protein subunit gamma (STE18, P18852); Cell division control protein 42 CDC42 (CDC42, P19073); G1/S-specific cyclin CLN1 (CLN1, P20437); G1/S-specific cyclin CLN2 (CLN2, P20438); Cyclin-dependent kinase inhibitor FAR1 (FAR1, P21268); Casein kinase I homolog 1 (YCK1, P23291); Casein kinase I homolog 2 (YCK2, P23292); Serine/threonine-protein kinase STE11 (STE11, P23561); STE50 (STE50, P25344); Tyrosine-protein phosphatase 2 (PTP2, P29461); Mating factor alpha-2 (MF(ALPHA)2, P32435); GTPase-activating protein BEM3 (BEM3, P32873); Protein STE5 (STE5, P32917); Mating hormone A-factor 1 (MFA1, P34165); Tyrosine-protein phosphatase MSG5 (MSG5, P38590); Rho-type GTPase-activating protein 1 (RGA1, P39083); E3 ubiquitin-protein ligase RSP5 (RSP5, P39940); GTPase-activating protein BEM2/IPL2 (BEM2, P39960); Tyrosine-protein phosphatase 3 (PTP3, P40048); BNI1-related protein 1 (BNR1, P40450); Protein BNI1 (BNI1, P41832); Serine/threonine-protein kinase CLA4 (CLA4, P48562); Down-regulator of invasive growth 1 DIG1 (DIG1, Q03063); Down-regulator of invasive growth 2 DIG2 (DIG2, Q03373); Serine/threonine-protein kinase STE20 (STE20, Q03497); Rho-type GTPase-activating protein 2 (RGA2, Q06407); Guanine nucleotide-binding protein alpha-1 subunit (GPA1, P08539)

Compounds and other labels in the diagram
Phosphate

References
PMID 9797451